EC 1.6.2.4: NADPH-hemoprotein reductase (BRENDA) (part 8 of 12)

Protein in Oryctolagus cuniculus: studied in [Laporte 1990a, Laporte 1990b, Arinc 1976, Iyanagi 1973, Reed 2008, Brignac-Huber 2011]
Natural substrates and products in Oryctolagus cuniculus: mixed function oxidase system composed of cytochrome P-450, NADPH-cytochrome c reductase and phospholipids, biotransformation of airborne compounds [Arinc 1976]
Substrates and products in Oryctolagus cuniculus: 2 ferricytochrome c + NADPH -> 2 ferrocytochrome c + NADP+ + H+ (additional electron acceptor: benzylviologen) [Laporte 1990a]; 2 ferricytochrome c + NADPH -> 2 ferrocytochrome c + NADP+ + H+ (additional electron donor: azidonitrophenyl-gamma-aminobutyryl-NADPH) [Laporte 1990b]; ferricytochrome c + azidonitrophenyl-gamma-aminobutyryl-NADPH + H+ <=> ferrocytochrome c + azidonitrophenyl-gamma-aminobutyryl-NADP+ [Laporte 1990b]; 2 ferricytochrome c + NADPH -> 2 ferrocytochrome c + NADP+ + H+ [Arinc 1976]; N-demethylation of benzphetamine [Arinc 1976]; O-deethylation of 7-ethoxycoumarin [Arinc 1976]; 2 ferricytochrome c + NADPH -> 2 ferrocytochrome c + NADP+ + H+ (additional electron acceptor: cytochrome P450) [Iyanagi 1973]
Cofactors in Oryctolagus cuniculus: FAD [Laporte 1990a]; FMN [Laporte 1990a]; NADPH (higher activity towards NADPH than towards NADH) [Laporte 1990a]; azido nitrophenyl-gamma-aminobutyryl-NADPH (in the absence of photoirradiation equally efficient as NADPH) [Laporte 1990b]; NADPH [Laporte 1990b]; FAD (ratio FAD : FMN 1 : 1) [Iyanagi 1973]; FMN (ratio FAD : FMN 1 : 1) [Iyanagi 1973]
Inhibitors (-) in Oryctolagus cuniculus: Mersalyl [Laporte 1990a]
KM in Oryctolagus cuniculus: 0.001 mM for NADPH [Laporte 1990b]; 0.0019 mM for azidonitrophenyl-gamma-aminobutyryl-NADPH [Laporte 1990b]
Specific activity in Oryctolagus cuniculus: 4-8 µmol/min/mg [Laporte 1990b]; 38-41 µmol/min/mg [Iyanagi 1973]
Function in Oryctolagus cuniculus: interaction analysis of membrane-located enzyme CPR with cytochrome P450 CYP1A2, overview [Brignac-Huber 2011]
Localisation in Oryctolagus cuniculus: microsome [Arinc 1976, Iyanagi 1973, Brignac-Huber 2011]; endoplasmic reticulum (68% of the enzyme resides in detergent-resistant lipid microdomains of the endoplasmic reticulum. The unique lipid components of these domains enhance CYP1A2 substrate metabolism through greater efficiency in CPR/CYP1A2 binding, lipid composition analysis, overview. Lipid composition of purified lipid vesicles affects CYP1A2 substrate metabolism and CPR-CYP1A2 binding) [Brignac-Huber 2011]; membrane (colocalization with cytochromes P450) [Brignac-Huber 2011]
Source tissue in Oryctolagus cuniculus: neutrophil (peritoneal) [Laporte 1990a, Laporte 1990b]; lung [Arinc 1976]; liver [Iyanagi 1973, Brignac-Huber 2011]
Subunits in Oryctolagus cuniculus: x * 77000, SDS-PAGE [Laporte 1990a, Laporte 1990b]; monomer (1 * 75000, Triton-solubilized, SDS-PAGE) [Iyanagi 1973]; monomer (1 * 68000, trypsin-solubilized, SDS-PAGE) [Iyanagi 1973]
Molecular weight in Oryctolagus cuniculus: 77000 Da (x * 77000, SDS-PAGE) [Laporte 1990a, Laporte 1990b]; 65000-68000 Da (gel filtration, liver) [Iyanagi 1973]; 68000 Da (1 * 68000, trypsin-solubilized, SDS-PAGE) [Iyanagi 1973]; 75000 Da (1 * 75000, Triton-solubilized, SDS-PAGE) [Iyanagi 1973]; 78000-79000 Da (sedimentation equilibrium centrifugation) [Iyanagi 1973]
pH optimum in Oryctolagus cuniculus: 7.4 (assay at) [Brignac-Huber 2011]
Temperature optimum in Oryctolagus cuniculus: 37 °C (assay at) [Brignac-Huber 2011]
Stability in Oryctolagus cuniculus: ability to support benzphetamine N-demethylation activity decreased by about 30% after 1 week of storage at -20°C [Arinc 1976]
Storage in Oryctolagus cuniculus: -20°C, N2-atmosphere, several weeks [Arinc 1976]; -20°C, under nitrogen, several weeks [Arinc 1976]
Purification in Oryctolagus cuniculus: sequential chromatography on DE 52 cellulose and 2',5'-ADP Sepharose [Laporte 1990a, Laporte 1990b]; extraction of native enzyme from liver microsomes by Brij 98 solubilization and isolation of detergent-resistant membranes by sucrose gradient centrifugation [Brignac-Huber 2011]
Renaturation in Oryctolagus cuniculus: reconstitution of O2- generating system [Laporte 1990a]; reconstitution of O-deethylation and N-demethylation activity [Arinc 1976]
Names used in Oryctolagus cuniculus: NADPH cytochrome P450 reductase [Reed 2008]; CPR [Brignac-Huber 2011]; NADPH-cytochrome P450 reductase [Brignac-Huber 2011]
Specific activity (µmol/min/mg) in Oryctolagus cuniculus: physical incorporation of NADPH-cytochrome P450 reductase and cytochrome P450 into phospholipid vesicles using glycocholate and Bio-Beads. The efficiency of incorporation of reductase and CYP2B4 is examined in reconstituted systems prepared by the detergent-dialysis method as a function of the detergent used [Reed 2008]

Protein in Priestia megaterium: studied in [Murataliev 1996, Milhim 2016]; cyp102A1 (P14779) (expression in Escherichia coli) [Girvan 2009]
Natural substrates and products in Priestia megaterium: part of the bacterial fusion protein P450BM3 composed of cytochrome P450 fatty acid hydroxylase and NADPH cytochrome P450 reductase [Murataliev 1996]; NADPH + ferricytochrome P450 -> ferrocytochrome P450 + NADP+ (during hydroxylation of fatty acids through the bacterial fusion protein P450BM3) [Murataliev 1996]
Substrates and products in Priestia megaterium: 2 ferricytochrome c + NADPH -> 2 ferrocytochrome c + NADP+ + H+ (additional electron acceptor: ferricyanide) [Murataliev 1996]; 2 ferricytochrome c + NADPH -> 2 ferrocytochrome c + NADP+ + H+ (additional electron acceptor: cytochrome P450) [Murataliev 1996]; 2 ferricytochrome c + NADPH -> 2 ferrocytochrome c + NADP+ + H+ (additional electron acceptor: 2,6-dichlorophenolindophenol) [Murataliev 1996]; ferricytochrome c + NADPH + H+ <=> ferrocytochrome c + NADP+ [Murataliev 1996]; simultaneous catalysis of reduction of cytochrome c and hydroxylation of laurate [Murataliev 1996]; fatty-acid-stimulated electron transfer in wild-type and Ala264 mutant flavocytochromes is linked to substrate hydroxylation [Girvan 2009]; NADPH + H+ + ferricytochrome c -> NADP+ + ferrocytochrome c [Milhim 2016]; NADPH + H+ + oxidized CYP106A1 -> NADP+ + reduced CYP106A1 [Milhim 2016]; NADPH + H+ + oxidized CYP21A2 -> NADP+ + reduced CYP21A2 [Milhim 2016]
Cofactors in Priestia megaterium: FAD [Murataliev 1996, Milhim 2016]; FMN [Murataliev 1996, Girvan 2009, Milhim 2016]; NADPH [Murataliev 1996, Milhim 2016]
Metals and ions in Priestia megaterium: Iron (investigation of the haem-domain) [Girvan 2009]
Activators (+) in Priestia megaterium: CO (stimulation) [Murataliev 1996]; hexadecanol (stimulation) [Murataliev 1996]; laurate (stimulation) [Murataliev 1996]; laurate (plus carbon monoxide, greater stimulation compared to laurate alone or carbon monoxide alone, decrease of stimulation in the presence of NADPH) [Murataliev 1996]; palmitate (stimulation) [Murataliev 1996]; Tetradecanol (stimulation) [Murataliev 1996]
Inhibitors (-) in Priestia megaterium: 4-phenylimidazole (inhibitory azole ligand that co-ordinates the haem iron in the sixth (axial) position) [Girvan 2009]
KM in Priestia megaterium: 0.0167 mM for ferricytochrome c (at pH 7.5 and 25°C) [Milhim 2016]
kcat in Priestia megaterium: 53.3 s-1 for ferricytochrome c [Murataliev 1996]; 417 s-1 for ferricytochrome c (in the presence of laurate and carbon monoxide) [Murataliev 1996]; 43.03 s-1 for ferricytochrome c (at pH 7.5 and 25°C) [Milhim 2016]
Variants in Priestia megaterium: A264C (no notable decreases in expression of the respective haem domains or flavocytochromes. For A264C haem domain, fatty-acid-induced perturbation of the spinstate equilibrium is observed in some cases, but the extent of high-spin conversion is substantially less than observed for wild-type with arachidonate) [Girvan 2009]; A264M (higher dodecanoate affinity than wild-type BM3. For the A264M mutant, a more substantial fatty-acid-induced high-spin conversion of haem iron is observed than for A264C, albeit slightly less than for wild-type with the same fatty acids.) [Girvan 2009]; A264Q (no notable decreases in expression of the respective haem domains or flavocytochromes) [Girvan 2009]; mutations at residue 264 in the haem (P450) domain of the enzyme lead to novel amino acid sixth (distal) co-ordination ligands to the haem iron [Girvan 2009]; the position of the amino acid 264 side chain (even in enzymes or subpopulations thereof where the residue does not ligate the haem iron) probably interferes with catalytically productive substrate docking [Girvan 2009]
Subunits in Priestia megaterium: self-sufficient fatty acid hydroxylase formed by fusion of soluble NADPHcytochrome P450 reductase and P450 domains [Girvan 2009]
Thermal stability in Priestia megaterium: 54 °C (the reductase loses 50% of its activity after 10 min at 54°C) [Milhim 2016]
Storage in Priestia megaterium: expressed in E. coli, -80°C [Murataliev 1996]
Crystal structure in Priestia megaterium: sitting-drop technique, 4°C, A264Q crystals are obtained with a mother liquor of 100 mM cacodylic acid (pH 6.0), 160 mM MgCl2 and 16% PEG 3350. A264M crystals are obtained with mother liquor of 100 mM cacodylic acid (pH 6.0), 140 mM MgCl2 and 18% PEG 3350. A264C crystals are obtained under the same conditions, but with 100 mM MgCl2. Crystals are flash-frozen in liquid nitrogen using 10% PEG 200 as cryoprotectant. Crystal structures of the mutant haem domains demonstrate axial ligation of P450 haem iron by methionine and glutamine ligands trans to the cysteine thiolate, creating novel haem iron ligand sets in the A264M/Q variants [Girvan 2009]
Cloning in Priestia megaterium: expression in Escherichia coli [Murataliev 1996, Girvan 2009]; expressed in Escherichia coli C43(DE3) cells [Milhim 2016]
Purification in Priestia megaterium: expressed in Escherichia coli, column chromatography on 2',5'-ADP-agarose [Murataliev 1996]; homogeneity, chromatographic methods (DEAE-Sepharose, Q-Sepharose and hydroxyapatite resins) [Girvan 2009]; Ni-NTA column chromatography [Milhim 2016]
Renaturation in Priestia megaterium: oxidation of the reduced P450BM3 by cytochrome c, ferricyanide or 2,6-dichlorophenolindophenol rapidly restores electron transfer and hydroxylase activity [Murataliev 1996]
Names used in Priestia megaterium: flavocytochrome P450 BM3 [Girvan 2009]; P450 BM3 (bifunctional P-450/NADPH-P450 reductase, EC1.14.14.1/EC1.6.2.4) [Girvan 2009]; CPR [Milhim 2016]; cytochrome P450 reductase [Milhim 2016]

Protein in Helianthus tuberosus: L. var. Blanc commun., Jerusalem artichoke [Benveniste 1989, Benveniste 1986]; studied in [Jensen 2010]
Natural substrates and products in Helianthus tuberosus: NADPH + ferricytochrome P450 -> ferrocytochrome P450 + NADP+ [Benveniste 1989]; NADPH + ferricytochrome P450 -> ferrocytochrome P450 + NADP+ (part of the microsomal electron-transport chains and responsible for the transfer of reducing equivalents between NADPH or NADH and cytochrome P-450) [Benveniste 1986]; 2 ferricytochrome c + NADPH -> 2 ferrocytochrome c + NADP+ + H+ [Jensen 2010]; 2 ferricytochrome P450 + NADPH -> 2 ferrocytochrome P450 + NADP+ + H+ [Jensen 2010]
Substrates and products in Helianthus tuberosus: 2 ferricytochrome c + NADPH -> 2 ferrocytochrome c + NADP+ + H+ (additional electron acceptor: ferricyanide) [Benveniste 1989, Benveniste 1986]; 2 ferricytochrome c + NADPH -> 2 ferrocytochrome c + NADP+ + H+ (additional electron acceptor: 2,6-dichlorophenolindophenol) [Benveniste 1989]; 2 ferricytochrome c + NADPH -> 2 ferrocytochrome c + NADP+ + H+ (additional electron acceptor: cytochrome P450) [Benveniste 1986]; ferricytochrome c + NADPH + H+ <=> ferrocytochrome c + NADP+ [Benveniste 1986]; hydroxylation of coumarate [Benveniste 1986]
Cofactors in Helianthus tuberosus: NADPH [Benveniste 1989, Benveniste 1986, Jensen 2010]; FAD (ratio FAD : FMN 1 : 1) [Benveniste 1986]; FMN (ratio FAD : FMN 1 : 1) [Benveniste 1986]; FMN (not implicated in plant NADPH-ferricyanide reductase) [Benveniste 1986]; NADH (low affinity) [Benveniste 1986]; FAD [Jensen 2010]; FMN [Jensen 2010]
Metals and ions in Helianthus tuberosus: stimulation by increasing ionic strength [Benveniste 1986]
Activators (+) in Helianthus tuberosus: low ionic strength, slight stimulation [Benveniste 1986]
Inhibitors (-) in Helianthus tuberosus: 3-Aminonicotinamide adenine dinucleotide phosphate [Benveniste 1989]; NADP+ [Benveniste 1989]; high ionic strength [Benveniste 1986]; NADP+ (non-competitive inhibition) [Benveniste 1986]
KM in Helianthus tuberosus: cosubstrate NADH, biphasic kinetic [Benveniste 1986]; 0.0182 mM for ferricytochrome c (determined on the basis of a sequential mechanism) [Benveniste 1986]; 0.02 mM for NADPH [Benveniste 1986]; 0.0308 mM for NADPH (determined on the basis of a sequential mechanism) [Benveniste 1986]
Specific activity in Helianthus tuberosus: 33 µmol/min/mg [Benveniste 1986]
Localisation in Helianthus tuberosus: microsome [Benveniste 1989, Benveniste 1986]; endoplasmic reticulum [Jensen 2010]; membrane (CPR is membrane-bound) [Jensen 2010]
Source tissue in Helianthus tuberosus: tuber [Benveniste 1989, Benveniste 1986]; flower [Jensen 2010]; leaf [Jensen 2010]; root [Jensen 2010]; stem [Jensen 2010]
Subunits in Helianthus tuberosus: x * 82000, SDS-PAGE [Benveniste 1986]; differences in subunit weight partially due to method of solubilization [Benveniste 1986]
Molecular weight in Helianthus tuberosus: 82000-85000 Da (SDS-PAGE followed by Western blotting) [Benveniste 1989]; differences in MW partially due to method of solubilization [Benveniste 1986]; 82000 Da (x * 82000, SDS-PAGE) [Benveniste 1986]
Purification in Helianthus tuberosus: anion exchange chromatography and affinity chromatography [Benveniste 1989, Benveniste 1986]
Renaturation in Helianthus tuberosus: reconstitution of monooxygenase system [Benveniste 1986]
Names used in Helianthus tuberosus: CPR [Jensen 2010]; NADPH-cytochrome P450 oxidoreductase [Jensen 2010]

Protein in Artemisia annua: studied in [Jensen 2010, Whitelaw 2015, Simtchouk 2013]
Natural substrates and products in Artemisia annua: 2 ferricytochrome c + NADPH -> 2 ferrocytochrome c + NADP+ + H+ [Jensen 2010]; 2 ferricytochrome P450 + NADPH -> 2 ferrocytochrome P450 + NADP+ + H+ [Jensen 2010]
Substrates and products in Artemisia annua: NADPH + H+ + ferricyanide -> NADP+ + ferrocyanide [Whitelaw 2015]; NADPH + H+ + ferricytochrome c -> NADP+ + ferrocytochrome c [Whitelaw 2015, Simtchouk 2013]; NADH + H+ + ferricytochrome c -> NAD+ + ferricytochrome c (very low activity with NADH) [Simtchouk 2013]
Cofactors in Artemisia annua: FAD [Jensen 2010, Whitelaw 2015, Simtchouk 2013]; FMN [Jensen 2010, Whitelaw 2015, Simtchouk 2013]; NADPH [Jensen 2010]; NADPH (the enzyme shows a strong preference (85100-fold) for NADPH over NADH) [Simtchouk 2013]
Inhibitors (-) in Artemisia annua: 2',5'-ADP [Whitelaw 2015, Simtchouk 2013]; NADP+ [Whitelaw 2015, Simtchouk 2013]; NAD+ [Simtchouk 2013]
Ki in Artemisia annua: 0.00091 mM for 2',5'-ADP (at pH 7.5 and 25°C) [Whitelaw 2015]; 0.0086 mM for NADP+ (at pH 7.5 and 25°C) [Whitelaw 2015]; 0.00026 mM for 2',5'-ADP (at pH 7.5 and 25°C) [Simtchouk 2013]; 0.00159 mM for NADP+ (at pH 7.5 and 25°C) [Simtchouk 2013]; 0.0269 mM for NAD+ (at pH 7.5 and 25°C) [Simtchouk 2013]
KM in Artemisia annua: 0.0086 mM for NADPH (at pH 7.5 and 25°C) [Whitelaw 2015]; 0.00087 mM for ferricytochrome c (at pH 7.5 and 25°C) [Simtchouk 2013]; 0.00122 mM for NADPH (at pH 7.5 and 25°C) [Simtchouk 2013]; 26.76 mM for NADH (at pH 7.5 and 25°C) [Simtchouk 2013]
kcat in Artemisia annua: 51.4 s-1 for ferricytochrome c (at pH 7.5 and 25°C) [Whitelaw 2015]; 169 s-1 for ferricyanide (at pH 7.5 and 25°C) [Whitelaw 2015]; 16.5 s-1 for NADH (at pH 7.5 and 25°C) [Simtchouk 2013]; 65.9 s-1 for NADPH (at pH 7.5 and 25°C) [Simtchouk 2013]
kcat/KM in Artemisia annua: 0.000615 mM-1 s-1 for NADH (at pH 7.5 and 25°C) [Simtchouk 2013]; 0.0541 mM-1 s-1 for NADPH (at pH 7.5 and 25°C) [Simtchouk 2013]
Localisation in Artemisia annua: endoplasmic reticulum [Jensen 2010]; membrane (CPR is membrane-bound) [Jensen 2010]
Source tissue in Artemisia annua: flower [Jensen 2010]; leaf [Jensen 2010]; root [Jensen 2010]; stem [Jensen 2010]
Subunits in Artemisia annua: x * 75000, SDS-PAGE [Simtchouk 2013]; x * 73275, calculated from amino acid sequence [Simtchouk 2013]
Cloning in Artemisia annua: expressed in Escherichia coli BL21(DE3) cells [Simtchouk 2013]
Names used in Artemisia annua: CPR [Jensen 2010, Whitelaw 2015, Simtchouk 2013]; NADPH-cytochrome P450 oxidoreductase [Jensen 2010]; cytochrome P450 reductase [Whitelaw 2015, Simtchouk 2013]

Protein in Capsicum annuum: studied in [Jensen 2010]; cpr2 (A0A0N6XHR4), cpr1 (B5LAU2) (cpr2 (A0A0N6XHR4): cultivar Bukang; cpr1 (B5LAU2): cultivar Bukang) [Lee 2014]
Natural substrates and products in Capsicum annuum: 2 ferricytochrome c + NADPH -> 2 ferrocytochrome c + NADP+ + H+ [Jensen 2010]; 2 ferricytochrome P450 + NADPH -> 2 ferrocytochrome P450 + NADP+ + H+ [Jensen 2010]
Substrates and products in Capsicum annuum: NADPH + H+ + doxorubicin -> NADP+ + 7-deoxydoxorubicinone [Lee 2014]; NADPH + H+ + ferricyanide -> NADP+ + ferrocyanide [Lee 2014]; NADPH + H+ + ferricytochrome b5 -> NADP+ + ferrocytochrome b5 [Lee 2014]; NADPH + H+ + ferricytochrome c -> NADP+ + ferrocytochrome c [Lee 2014]; NADPH + H+ + oxidized 3-(4,5-dimethylthiazol-2-yl)-2,5-diphenyltetrazolium bromide -> NADP+ + reduced 3-(4,5-dimethylthiazol-2-yl)-2,5-diphenyltetrazolium bromide [Lee 2014]; NADPH + H+ + oxidized 5-cyano-2,3-ditolyl tetrazolium chloride -> NADP+ + reduced 5-cyano-2,3-ditolyl tetrazolium chloride [Lee 2014]; NADPH + H+ + oxidized tetrazolium -> NADP+ + reduced tetrazolium [Lee 2014]
Cofactors in Capsicum annuum: FAD [Jensen 2010, Lee 2014]; FMN [Jensen 2010, Lee 2014]; NADPH [Jensen 2010]
KM in Capsicum annuum: 0.081 mM for ferricytochrome c (isoform CPR1, at pH 7.6 and 25°C) [Lee 2014]
kcat in Capsicum annuum: 15.7 s-1 for oxidized 3-(4,5-dimethylthiazol-2-yl)-2,5-diphenyltetrazolium bromide (isoform CPR1, at pH 7.6 and 25°C) [Lee 2014]; 45.7 s-1 for ferricytochrome c (isoform CPR1, at pH 7.6 and 25°C) [Lee 2014]; 80 s-1 for ferricyanide (isoform CPR1, at pH 7.6 and 25°C) [Lee 2014]
Expression in Capsicum annuum: up-regulated (at the red ripe stage, the expression level of isoform CPR1 is more than 6fold greater than that in leaves or flowers) [Lee 2014]
Localisation in Capsicum annuum: endoplasmic reticulum [Jensen 2010]; membrane (CPR is membrane-bound) [Jensen 2010]
Source tissue in Capsicum annuum: flower [Jensen 2010, Lee 2014]; leaf [Jensen 2010, Lee 2014]; root [Jensen 2010]; stem [Jensen 2010]; fruit [Lee 2014]
Subunits in Capsicum annuum: x * 76000, SDS-PAGE [Lee 2014]
Thermal stability in Capsicum annuum: 56 °C (melting temperature) [Lee 2014]
Cloning in Capsicum annuum: isoform CPR1 is expressed in Escherichia coli Rosetta(DE3)pLysS cells [Lee 2014]
Purification in Capsicum annuum: 2',5'-ADP Sepharose column chromatography [Lee 2014]
Names used in Capsicum annuum: CPR [Jensen 2010]; NADPH-cytochrome P450 oxidoreductase [Jensen 2010]; CPR1 (isoform) [Lee 2014]; CPR2 (isoform) [Lee 2014]; NADPH-cytochrome P450 reductase [Lee 2014]

Protein in Chelon saliens: studied in [Bozcaarmutlu 2006, Bozcaarmutlu 2007]
Substrates and products in Chelon saliens: 2 ferricytochrome c + NADPH -> 2 ferrocytochrome c + NADP+ + H+ [Bozcaarmutlu 2006]
Cofactors in Chelon saliens: NADPH [Bozcaarmutlu 2006]
Inhibitors (-) in Chelon saliens: Cd2+ (0.05 mM, 66% inhibition. IC50: 0.024 mM, noncompetitive inhibition; 0.05 mM, 66% inhibition, noncompetitive) [Bozcaarmutlu 2006]; Cr3+ (0.05 mM,65% inhibition. IC50: 0.033 mM, noncompetitive inhibition; 0.05 mM, 65% inhibition, noncompetitive) [Bozcaarmutlu 2006]; Hg2+ (0.05 mM, complete inhibition. IC50: 0.00007 mM, noncompetitive inhibition; 0.05 mM, complete inhibition, noncompetitive) [Bozcaarmutlu 2006]; no inhibition by 0.05 mM Zn2+ [Bozcaarmutlu 2006]; Ni2+ (0.05 mM, 37% inhibition. IC50: 0.143 mM, noncompetitive inhibition; 0.05 mM, 37% inhibition, noncompetitive) [Bozcaarmutlu 2006]; AlCl3 (noncompetitive inhibitor, inhibitory effects of Al3+ and Tl3+ on purified cytochrome P450 reductase are partially recovered by 1 mM EDTA) [Bozcaarmutlu 2007]; TlCl3 (noncompetitive inhibitor, inhibitory effects of Al3+ and Tl3+ on purified cytochrome P450 reductase are partially recovered by 1 mM EDTA) [Bozcaarmutlu 2007]
Ki in Chelon saliens: 0.000048 mM for Hg2+ [Bozcaarmutlu 2006]; 0.000048 mM for Hg2+ (pH 7.7, 24°C) [Bozcaarmutlu 2006]; 0.0178 mM for Cr3+ (pH 7.7, 24°C) [Bozcaarmutlu 2006]; 0.018 mM for Cr3+ [Bozcaarmutlu 2006]; 0.0728 mM for Cd2+ (pH 7.7, 24°C) [Bozcaarmutlu 2006]; 0.073 mM for Cd2+ [Bozcaarmutlu 2006]; 0.329 mM for Ni2+ [Bozcaarmutlu 2006]; 0.329 mM for Ni2+ (pH 7.7, 24°C) [Bozcaarmutlu 2006]; 0.0056 mM for TlCl3 [Bozcaarmutlu 2007]; 0.0089 mM for AlCl3 [Bozcaarmutlu 2007]
IC50 in Chelon saliens: 0.00007 mM for Hg2+ (0.05 mM, complete inhibition. IC50: 0.00007 mM, noncompetitive inhibition) [Bozcaarmutlu 2006]; 0.00007 mM for Hg2+ (pH 7.7, 24°C) [Bozcaarmutlu 2006]; 0.024 mM for Cd2+ (0.05 mM, 66% inhibition. IC50: 0.024 mM, noncompetitive inhibition) [Bozcaarmutlu 2006]; 0.024 mM for Cr3+ (pH 7.7, 24°C) [Bozcaarmutlu 2006]; 0.033 mM for Cr3+ (0.05 mM,65% inhibition. IC50: 0.033 mM, noncompetitive inhibition) [Bozcaarmutlu 2006]; 0.033 mM for Cd2+ (pH 7.7, 24°C) [Bozcaarmutlu 2006]; 0.143 mM for Ni2+ (0.05 mM, 37% inhibition. IC50: 0.143 mM, noncompetitive inhibition) [Bozcaarmutlu 2006]; 0.143 mM for Ni2+ (pH 7.7, 24°C) [Bozcaarmutlu 2006]; 0.003 mM for TlCl3 [Bozcaarmutlu 2007]; 0.034 mM for AlCl3 [Bozcaarmutlu 2007]
Localisation in Chelon saliens: microsome [Bozcaarmutlu 2006, Bozcaarmutlu 2007]
Source tissue in Chelon saliens: liver [Bozcaarmutlu 2006, Bozcaarmutlu 2007]
Names used in Chelon saliens: NADPH-cytochrome P450 reductase [Bozcaarmutlu 2006, Bozcaarmutlu 2007]

Protein in Arabidopsis thaliana: studied in [Jensen 2010, Whitelaw 2015, Niu 2017]; ATR1 (Q9SB48) [Galanie 2015]
Natural substrates and products in Arabidopsis thaliana: 2 ferricytochrome c + NADPH -> 2 ferrocytochrome c + NADP+ + H+ [Jensen 2010]; 2 ferricytochrome P450 + NADPH -> 2 ferrocytochrome P450 + NADP+ + H+ [Jensen 2010]
Substrates and products in Arabidopsis thaliana: NADPH + H+ + ferricyanide -> NADP+ + ferrocyanide [Whitelaw 2015]; NADPH + H+ + ferricytochrome c -> NADP+ + ferrocytochrome c [Whitelaw 2015, Niu 2017]; NADPH + H+ + ferrocytochrome b5 -> NADP+ + ferricytochrome b5 [Niu 2017]
Cofactors in Arabidopsis thaliana: FAD [Jensen 2010, Whitelaw 2015, Niu 2017]; FMN [Jensen 2010, Whitelaw 2015, Niu 2017]; NADPH [Jensen 2010]
Inhibitors (-) in Arabidopsis thaliana: 2',5'-ADP [Whitelaw 2015]; NADP+ [Whitelaw 2015]
Ki in Arabidopsis thaliana: 0.00056 mM for 2',5'-ADP (at pH 7.5 and 25°C) [Whitelaw 2015]; 0.00102 mM for NADP+ (at pH 7.5 and 25°C) [Whitelaw 2015]
KM in Arabidopsis thaliana: 0.00102 mM for NADPH (at pH 7.5 and 25°C) [Whitelaw 2015]
kcat in Arabidopsis thaliana: 2-3.7 s-1 for ferricytochrome c (at pH 7.5 and 25°C) [Whitelaw 2015]; 146 s-1 for ferricyanide (at pH 7.5 and 25°C) [Whitelaw 2015]
Localisation in Arabidopsis thaliana: endoplasmic reticulum [Jensen 2010]; membrane (CPR is membrane-bound) [Jensen 2010]
Source tissue in Arabidopsis thaliana: flower [Jensen 2010]; leaf [Jensen 2010]; root [Jensen 2010]; stem [Jensen 2010]
Crystal structure in Arabidopsis thaliana: sitting drop vapor diffusion method, using 21% (w/v) polyethylene glycol monomethyl ether 2000 and 0.1 M MES, pH 6.5 [Niu 2017]
Cloning in Arabidopsis thaliana: expressed in Escherichia coli BL21 cells [Niu 2017]; canadine-producing Saccharomyces cerevisiae strain harbors expression cassettes for seven heterologous enzymes: Papaper somniferum norcoclaurine 6-O-methyltransferase (Ps6OMT), Papaver somniferum 3'-hydroxy-N-methylcoclaurine 4'-O-methyltransferase 2 (Ps4'OMT), Papapver somniferum coclaurine N-methyltransferase (PsCNMT), Papaver somniferum berberine bridge enzyme (PsBBE), Thalictrum flavum scoulerine 9-O-methyltransferase (TfS9OMT), Thalictrum flavum canadine synthase (TfCAS), and Arabidopsis thaliana cytochrome P450 reductase 1 (CPR). The expression cassettes for the methyltransferases Ps6OMT, PsCNMT, and Ps4'OMT and the cytochrome P450 reductase CPR were chromosomally integrated, TfS9OMT and TfCAS are expressed from a high-copy plasmid, and PsBBE is expressed from a second high-copy plasmid [Galanie 2015]
Purification in Arabidopsis thaliana: Ni-NTA agarose column chromatography and Superdex 200 gel filtration [Niu 2017]
Application in Arabidopsis thaliana: medicine (a Saccharomyces cerevisiae strain is engineered to express seven heterologous enzymes (Papaper somniferum norcoclaurine 6-O-methyltransferase (Ps6OMT), Papaver somniferum 3'-hydroxy-N-methylcoclaurine 4'-O-methyltransferase 2 (Ps4'OMT), Papapver somniferum coclaurine N-methyltransferase (PsCNMT), Papaver somniferum berberine bridge enzyme (PsBBE), Thalictrum flavum scoulerine 9-O-methyltransferase (TfS9OMT), Thalictrum flavum canadine synthase (TfCAS), and Arabidopsis thaliana cytochrome P450 reductase 1 (CPR)), resulting in protoberberine alkaloid production from a simple benzylisoquinoline alkaloid precursor. A number of strategies are implemented to improve flux through the pathway, including enzyme variant screening, genetic copy number variation, and culture optimization. This leads to an over 70-fold increase in canadine titer up to 1.8 mg/l. Increased canadine titers enable extension of the pathway to produce berberine, a major constituent of several traditional medicines in a microbial host. This strain is viable at pilot scale) [Galanie 2015]
Names used in Arabidopsis thaliana: CPR [Jensen 2010, Niu 2017]; NADPH-cytochrome P450 oxidoreductase [Jensen 2010]; ATR2 [Whitelaw 2015, Niu 2017]; cytochrome P450 reductase [Whitelaw 2015]; NADPH-cytochrome P450 reductase 2 [Niu 2017]

Protein in Andrographis paniculata: A0A1S6LKK3, A0A1S6LKK9 (A0A1S6LKK3: member of class II of dicotyledonous CPR; A0A1S6LKK9: member of class I of dicotyledonous CPR) [Lin 2017]
Substrates and products in Andrographis paniculata: 2 ferricyanide + NADPH + H+ -> 2 ferrocyanide + NADP+ [Lin 2017]; 2 ferricytochrome c + NADPH + H+ -> 2 ferrocytochrome c + NADP+ [Lin 2017]
Cofactors in Andrographis paniculata: no cofactor: NADH [Lin 2017]; NADPH [Lin 2017]
Function in Andrographis paniculata: physiological function CPR1 supports CYP76AH1 monooxygenase activity upon expression in yeast [Lin 2017]
Expression in Andrographis paniculata: expression is induced by methyljasmonate (up-regulated) [Lin 2017]
Source tissue in Andrographis paniculata: leaf high expression level [Lin 2017]; expressed in all tissues examined [Lin 2017]
Subunits in Andrographis paniculata: x * 75010, calculated from sequence [Lin 2017]; x * 76780, calculated from sequence [Lin 2017]
Names used in Andrographis paniculata: CPR1 [Lin 2017]; CPR2 [Lin 2017]
KM (mM) in Andrographis paniculata: 0.0022 NADPH pH 7.4, 25°C [Lin 2017]; 0.0037 NADPH pH 7.4, 25°C [Lin 2017]; 0.0072 ferricyanide pH 7.4, 25°C [Lin 2017]; 0.0129 ferricytochrome c pH 7.4, 25°C [Lin 2017]; 0.0276 ferricyanide pH 7.4, 25°C [Lin 2017]; 0.0732 ferricytochrome c pH 7.4, 25°C [Lin 2017]
Specific activity (µmol/min/mg) in Andrographis paniculata: 2.83 substrate ferricytochrome c, pH 7.4, 25°C [Lin 2017]; 8.83 substrate ferricytochrome c, pH 7.4, 25°C [Lin 2017]
kcat (1/s) in Andrographis paniculata: 1.09 NADPH pH 7.4, 25°C [Lin 2017]; 1.23 ferricytochrome c pH 7.4, 25°C [Lin 2017]; 2.48 NADPH pH 7.4, 25°C [Lin 2017]; 2.57 ferricyanide pH 7.4, 25°C [Lin 2017]; 5.58 ferricytochrome c pH 7.4, 25°C [Lin 2017]; 9.85 ferricyanide pH 7.4, 25°C [Lin 2017]
kcat/KM (1/mM/s) in Andrographis paniculata: 76.5 ferricytochrome c pH 7.4, 25°C [Lin 2017]; 95 ferricytochrome c pH 7.4, 25°C [Lin 2017]; 298 NADPH pH 7.4, 25°C [Lin 2017]; 354 ferricyanide pH 7.4, 25°C [Lin 2017]; 357 ferricyanide pH 7.4, 25°C [Lin 2017]; 1120 NADPH pH 7.4, 25°C [Lin 2017]

References:
[Laporte 1990a] Laporte, F.; Doussiere, J.; Vignais, P.V. Properties of the NADPH dehydrogenase component of the oxidase complex from rabbit peritoneal neutrophils: reconstitution of an oxidase activity with the dehydrogenase component and a membrane extract (1990), Biochem. Biophys. Res. Commun., 167, 790-797.
[Laporte 1990b] Laporte, F.; Doussiere, J.; Vignais, P.V. Characterization of multiple active forms of the NADPH dehydrogenase component of the oxidase complex from rabbit peritoneal neutrophils by photolabeling with an arylazido derivative of NADP+ (1990), Biochem. Biophys. Res. Commun., 168, 78-84.
[Benveniste 1989] Benveniste, I.; Lesot, A.; Hasenfratz, M.; Durst, F. Immunochemical characterization of NADPH-cytochrome P-450 reductase from Jerusalem artichoke and other higher plants (1989), Biochem. J., 259, 847-853.
[Benveniste 1986] Benveniste, I.; Gabriac, B.; Durst, F. Purification and characterization of the NADPH-cytochrome P-450 (cytochrome c) reductase from higher-plant microsomal fraction (1986), Biochem. J., 235, 365-373.
[Arinc 1976] Arinc, E.; Philpot, R.M. Preparation and properties of partially purified pulmonary cytochrome P-450 from rabbits (1976), J. Biol. Chem., 251, 3213-3220.
[Iyanagi 1973] Iyanagi, T.; Mason, H.S. Some properties of hepatic reduced nicotinamide adenine dinucleotide phosphate-cytochrome c reductase (1973), Biochemistry, 12, 2297-2308.
[Murataliev 1996] Murataliev, M.B.; Feyereisen, R. Functional interactions in cytochrome P450BM3. Fatty acid substrate binding alters electron-transfer properties of the flavoprotein domain (1996), Biochemistry, 35, 15029-15037.
[Bozcaarmutlu 2006] Bozcaarmutlu, A.; Arinc, E. Effect of mercury, cadmium, nickel, chromium and zinc on kinetic properties of NADPH-cytochrome P450 reductase purified from leaping mullet (Liza saliens) (2006), Toxicol. in Vitro, 21, 408-416.
[Reed 2008] Reed, J.R.; Brignac-Huber, L.M.; Backes, W.L. Physical incorporation of NADPH-cytochrome P450 reductase and cytochrome P450 into phospholipid vesicles using glycocholate and Bio-Beads (2008), Drug Metab. Dispos., 36, 582-588.
[Bozcaarmutlu 2007] Bozcaarmutlu, A. Mechanism of inhibition of purified leaping mullet (Liza saliens) NADPH-cytochrome P450 reductase by toxic metals: aluminum and thallium (2007), J. Biochem. Mol. Toxicol., 21, 340-347.
[Girvan 2009] Girvan, H.M.; Toogood, H.; Littleford, R.E.; Seward, H.E.; Smith, W.E.; Ekanem, I.; Leys, D.; Cheesman, M.; Munro, A.W. Novel heme coordination variants of flavocytochrome P450 BM3 (2009), Biochem. J., 417, 65-76.
[Brignac-Huber 2011] Brignac-Huber, L.; Reed, J.R.; Backes, W.L. Organization of NADPH-cytochrome P450 reductase and CYP1A2 in the endoplasmic reticulum - microdomain localization affects monooxygenase function (2011), Mol. Pharmacol., 79, 549-557.
[Jensen 2010] Jensen, K.; Moller, B.L. Plant NADPH-cytochrome P450 oxidoreductases (2010), Phytochemistry, 71, 132-141.
[Whitelaw 2015] Whitelaw, D.A.; Tonkin, R.; Meints, C.E.; Wolthers, K.R. Kinetic analysis of electron flux in cytochrome P450 reductases reveals differences in rate-determining steps in plant and mammalian enzymes (2015), Arch. Biochem. Biophys., 584, 107-115 .
[Simtchouk 2013] Simtchouk, S.; Eng, J.L.; Meints, C.E.; Makins, C.; Wolthers, K.R. Kinetic analysis of cytochrome P450 reductase from Artemisia annua reveals accelerated rates of NADH-dependent flavin reduction (2013), FEBS J., 280, 6627-6642 .
[Niu 2017] Niu, G.; Zhao, S.; Wang, L.; Dong, W.; Liu, L.; He, Y. Structure of the Arabidopsis thaliana NADPH-cytochrome P450 reductase 2 (ATR2) provides insight into its function (2017), FEBS J., 284, 754-765 .
[Milhim 2016] Milhim, M.; Gerber, A.; Neunzig, J.; Hannemann, F.; Bernhardt, R. A novel NADPH-dependent flavoprotein reductase from Bacillus megaterium acts as an efficient cytochrome P450 reductase (2016), J. Biotechnol., 231, 83-94 .
[Galanie 2015] Galanie, S.; Smolke, C. Optimization of yeast-based production of medicinal protoberberine alkaloids (2015), Microb. Cell Fact., 14, 144 .
[Lee 2014] Lee, G.Y.; Kim, H.M.; Ma, S.H.; Park, S.H.; Joung, Y.H.; Yun, C.H. Heterologous expression and functional characterization of the NADPH-cytochrome P450 reductase from Capsicum annuum (2014), Plant Physiol. Biochem., 82, 116-122 .
[Lin 2017] Lin, H.; Wang, J.; Qi, M.; Guo, J.; Rong, Q.; Tang, J.; Wu, Y.; Ma, X.; Huang, L. Molecular cloning and functional characterization of multiple NADPH-cytochrome P450 reductases from Andrographis paniculata (2017), Int. J. Biol. Macromol., 102, 208-217 .